Pathway: 7-cyano-7-deazaguanine biosynthesis
Organism: Polynucleobacter asymbioticus (strain DSM 18221 / CIP 109841 / QLW-P1DMWA-1) (Polynucleobacter necessarius subsp. asymbioticus)

Class: Purine metabolism

Member: 7-cyano-7-deazaguanine synthase, gene queC (Pnuc_0272), UniProt A4SVH9, EC 6.3.4.20
  7-carboxy-7-carbaguanine + NH4(+) + 2 ATP => 7-cyano-7-carbaguanine + 2 AMP + 2 diphosphate + 2 H(+) [RHEA:27982]
  7-carboxy-7-carbaguanine + ATP + H(+) => 7-carboxyadenylyl-7-carbaguanine + diphosphate [RHEA:85175]
  7-carboxyadenylyl-7-carbaguanine + NH4(+) => 7-amido-7-carbaguanine + AMP + 2 H(+) [RHEA:85179]
  7-amido-7-carbaguanine + ATP => 7-iminomethyladenylyl-7-carbaguanine + diphosphate [RHEA:85183]
  7-iminomethyladenylyl-7-carbaguanine => 7-cyano-7-carbaguanine + AMP + H(+) [RHEA:85187]
  Cofactors: Zn(2+)
  Evidence for the pathway: by sequence model
